# GSK2193874
Type: synthetic organic

Targets:
TRPV4 [Trpv4] (channel blocker, inhibition; pEC50 8.7; rat; PMID 23136043)
TRPV4 [Trpv4] (channel blocker, inhibition; pEC50 8.3; mouse; PMID 23136043)
TRPV4 [TRPV4] (channel blocker, inhibition; pEC50 7.4; human; PMID 23136043)